Elk1: innate immunity interactions
Curated in InnateDB. Organism: Mus musculus.

Elk1 interacts with Egr1 (physical association). chromatin immunoprecipitation assay, stem cell, embryo, PMID 15749018; electrophoretic mobility supershift assay, T cell, hybridoma cell line, PMID 12496415
Elk1 interacts with Egr1 (physical association; Egr1 dna). chromatin immunoprecipitation assay, stem cell, embryo, PMID 15749018; electrophoretic mobility supershift assay, T cell, hybridoma cell line, PMID 12496415